# Fe3+ Ferritin transport
KEGG network element N01588, Homo sapiens
Type: Reference

Definition
ATG5/7 -> NCOA4 -- (Fe3++(FTH1+FTL))

Steps
1. ATG5/7 (ATG5+ATG7) activates NCOA4.
2. NCOA4 binds (Fe3++(FTH1+FTL)) (Fe3++(FTH1+FTL)).

Metabolites
Fe3+ (C14819)

Genes
ATG5; autophagy related 5 (GeneID 9474)
ATG7; autophagy related 7 (GeneID 10533)
NCOA4; nuclear receptor coactivator 4 (GeneID 8031)
FTH1; ferritin heavy chain 1 (GeneID 2495)
FTL; ferritin light chain (GeneID 2512)

Network maps
Ferroptosis (nt06525)

Pathways
Ferroptosis (hsa04216)

References
Santana-Codina N and Mancias JD. The Role of NCOA4-Mediated Ferritinophagy in Health and Disease. Pharmaceuticals (Basel) 11:114 (2018) doi:10.3390/ph11040114
Ajoolabady A et al. Ferritinophagy and ferroptosis in the management of metabolic diseases. Trends Endocrinol Metab 32:444-462 (2021) doi:10.1016/j.tem.2021.04.010
Bayir H et al. Achieving Life through Death: Redox Biology of Lipid Peroxidation in Ferroptosis. Cell Chem Biol 27:387-408 (2020) doi:10.1016/j.chembiol.2020.03.014
